TBCE (Homo sapiens): relations recorded in PhosphoSitePlus

TBCE has its phosphorylation controlled by CDK2 [PMID 18669648, 18847512, 21712546, 23186163, 25159151].